ALG6 (SGD:S000005528)
Organism: Saccharomyces cerevisiae S288C
Type: Gene Ontology causal activity model

Annotated activities:
- ALG6 has dolichyl pyrophosphate Man9GlcNAc2 alpha-1,3-glucosyltransferase activity [mutant phenotype: PMID 10336995]
- ALG6 has hexosyltransferase activity [mutant phenotype: PMID 8877369]
- ALG6 acts in aerobic respiration [mutant phenotype: PMID 15794922]
- ALG6 acts in glycoprotein biosynthetic process [mutant phenotype: PMID 8877369]
- ALG6 acts in dolichol-linked oligosaccharide biosynthetic process [mutant phenotype: PMID 10336995]
Other statements:
- ALG6 (located in endoplasmic reticulum) [high throughput direct assay: PMID 26928762]